Candidate Homo sapiens genes, from OCR of the figure and alias matching: MTOR, PTEN, RHEB, PDK1, GRB2, APC, CTNNB1, TSC1, TSC2, EFEMP1, TF

Caption: Signaling pathways associated with ERα. ERα is mainly involved in the E2/ERα signaling pathway, which includes classical and non-classical approaches. In addition, ERα regulates the PI3K/AKT/mTOR, MAPK, WNT/β-catenin and JAK/STAT signaling pathways. ERα, estrogen receptor α; E2, estrogen/estradiol.
Paper: Roles of estrogen receptor α in endometrial carcinoma (Review). Yidong Ge, et al. Oncol Lett. 2023 Dec;26(6). PMC10644365, F2
Pathway figure: Signaling pathways associated with ERA
